TGFBR2 (transforming growth factor, beta receptor II (70/80kDa))
Signalling relations curated in SPIKE. Organism: Homo sapiens.

Member of: TGFbR (complex); TGFbR (family)
Upstream: MIR21 inhibits (-) TGFBR2. quantitative RT-PCR [Pan 2010, PMID 19906824]
Upstream: TGFBR2 activates (+) TGFBR2 by phosphorylation [Luo 1997, PMID 9155023]
Downstream: TGFBR2 activates (+) RHOA. Extracted automatically from Kegg XML filespath:hsa04350

The mechanism of the regulation is not described, and possibly is indirect. [Bhowmick 2001, PMID 11160820]
Downstream: TGFBR2 activates (+) PPP2 catalitic. Extracted automatically from Kegg XML filespath:hsa04350
Downstream: TGFBR2 activates (+) EIF3I by phosphorylation [Chen 1995, PMID 7566156]
Downstream: TGFBR2 activates (+) TGFBR1 by phosphorylation [Chen 1995, PMID 7878020]
Downstream: TGFBR2 activates (+) TGFBR3 by phosphorylation [Blobe 2001, PMID 11323414]
Downstream: TGFBR2 activates (+) TGFBR2 by phosphorylation [Luo 1997, PMID 9155023]
Downstream: TGFBR2 activates (+) PARD6A by phosphorylation [Ozdamar 2005, PMID 15761148]
Downstream: TGFBR2 activates (+) ENG by phosphorylation [Guerrero-Esteo 2002, PMID 12015308]
Downstream: TGFBR2 activates (+) SMAD2 by phosphorylation [Conery 2004, PMID 15104092]
Downstream: TGFBR2 activates (+) SMAD3 by phosphorylation [Conery 2004, PMID 15104092]
Interacts with: SNX6 [PMID 11279102]; ACVRL1 [PMID 10716993]; DAXX (Y2H) [PMID 11483955, 17145710]; TGFB3 (Y2H) [PMID 11382746, 17145710]; TGFB2 [PMID 12729750]; TGFB1I1 (IP) [PMID 16713569]; PIK3R1 [PMID 9435577]; CTNNB1 [PMID 12000714]; STRAP [PMID 9856985]; CCNB2 [PMID 9926943]; ZFYVE9 [PMID 9865696]; TGFBR1 [PMID 10716993]; TGFBR3 [PMID 11323414]; DAB2 (IP) [PMID 11387212, 16713569]; VPS39 [PMID 12941698]; EIF3I [PMID 7566156]; ENG [PMID 9872992]; SHC1 [PMID 17673906]; TGFB1 [PMID 7852346, 11382746]